Candidate Homo sapiens genes, from OCR of the figure and alias matching: CD44, CD9, CD63, CD82, TSG101
Candidate Mus musculus genes, from OCR of the figure and alias matching: Cd44, Cd9, Cd63, Cd82, Tsg101

Caption: Exosome biogenesis and release. Exosomes are generated by the endocytic pathway activated by local signaling that culminates in its exocytosis into the extracellular microenvironment. Inward budding and complete invagination results in the formation of MVBs and the encapsulation of RNAs, cytosolic proteins, metabolites, hormones and bioactive lipids. After further processing, a fusion of the membrane facilitates the release of mature exosomes into extracellular space. Alternatively, they may also form lysosomes that are slated for degradation.
Paper: The Role of Exosomes in the Crosstalk between Adipocytes and Liver Cancer Cells. Leslimar Rios-Colon, et al. Cells. 2020 Sep;9(9):1988. PMC7563540, F2
Pathway figure: Exosome biogenesis and release
